MNXR187621: reaction in the MetaNetX namespace

Reaction: (10bS,4aR)-noroxomaritidine (MNXM162596) + Flavin (MNXM729101) + 2 H2O (WATER) = 4'-O-methylnorbelladine (MNXM4996) + Reduced flavin (MNXM728242) + O2 (MNXM735438)
Not balanced or not checked.

The same reaction in each source database:
- ModelSEED rxn47764: O2 + 4'-O-Methylnorbelladine + Reduced flavin = 2 H2O + H+ + Flavin + (4aR,10bS)-noroxomaritidine
